The Reduced Folate Carrier (RFC) Family (TC 2.A.48)

Transporter Classification Database family. Class 2: Electrochemical Potential-driven Transporters; subclass 2.A: Porters (uniporters, symporters, antiporters). Superfamily: Major Facilitator (MFS) Superfamily. 7 transport systems.

2.A.48.1.1  Folate/folate derivative transporter, RFC1. Although oligomeric, each monomer provides the channel (Hou et al., 2010). It is downregulated in Chronic Kidney Disease (CKD) in heart, liver, and brain, causing malabsorption (Bukhari et al., 2011). 5-Aminoimidazole-4-carboxamide riboside (AICAR), an agent with diverse pharmacological properties, augments transport of folates and antifolates by promoting substrate:substrate antiport (Visentin et al. 2012). Its role in antifolate cancer chemotherapy has been reviewed (Matherly et al. 2014). In cats, this protein is the receptor for feline leukemia virus (feLV) (Miyake et al. 2019). The R27H polymorphism affects the secondary and tertiary structures of SLC19A1 with a loss of ligand-binding sites (Naushad et al. 2019). 2'3'-cyclic-GMP-AMP (cGAMP), a second messenger that activates the antiviral stimulator of IFN genes (STING), elicits an antitumoral immune response. SLC19A1 is an importer that transports extracellular cGAMP into the cytosol (Li et al. 2022), and binding of cyclic dinucleotides has been demonstrated (Zhang et al. 2022). Folate supplementation has been reviewed (He and Li 2023). FRα and multiple transporters such as PCFT, RFC, OAT4, and OATPs are likely involved in the uptake of methotraxate (MTX), whereas MDR1 and BCRP are implicated in the efflux of MTX from choriocarcinoma cells (Bai et al. 2024). Import of extracellular 2'-3'cGAMP occurs via the folate transporter, SLC19A1, and this establishes an antiviral response that limits herpes simplex virus-1 (Szemere and Murphy 2024).
Example: SLC19A1 of Homo sapiens [Animals]
Substrates: folic acid, 5-methyltetrahydrofolic acid, acadesine
Protein: SLC19A1 (P41440) - Reduced folate transporter - Homo sapiens (Human) - 12 TMS - Membrane / Multi-pass membrane protein
OMIM: 600424
PMIDs: 7826387, 7615551, 7641195, 7852378, 9041240, 14702039, 10830953, 10347183, 18669648, 19413330
Pfam: PF01770

2.A.48.1.2  Thiamine uptake transporter-1, THTR-1, the thiamine-responsive megaloblastic anemia (TRMA) protein (Manimaran et al. 2016). Downregulated in Chronic Kidney Disease (CKD) in heart, liver, and brain causes malabsorption (Bukhari et al., 2011). THTR1 and 2 as well as OCT1, 2, and 3 can catalyze transplacental transport of metformin, the most widely prescribed anti-diabetic agents (Gu et al. 2025). A review (Yang et al. 2025) provides a synthesis of the characteristics and mechanisms governing the enantioselective transplacental transfer of pharmaceuticals, pesticides, and industrial additives - representative chiral xenobiotics of significant public health concern. The binding of xenobiotics to human serum albumin (HSA) rather than α1-acid glycoprotein (AGP) is shown to primarily inhibit the transmembrane transport of small molecules. P-glycoprotein (permeability glycoprotein, P-gp) and cytochrome P450 (CYP450) are important in determining the enantiomeric distribution between maternal and fetus ().
Example: SLC19A2 of Homo sapiens [Animals]
Substrates: thiamine(1+), metformin
Protein: SLC19A2 (O60779) - Thiamine transporter 1 - Homo sapiens (Human) - 12 TMS - Membrane / Multi-pass membrane protein
OMIM: 249270, 603941
PMIDs: 10542220, 10391221, 10391222, 10391223, 14702039, 16710414, 15489334, 19413330, 10874303
Pfam: PF01770

2.A.48.1.3  The folate transporter, FolT-1 of 453 aas, with a Km for folate of 1.2μM and a Ki for Sulfasalazine of 0.1 mM. Folt-1 also transports reduced folate and substituted folate derivatives. The system is maximally expressed in the pharynx and intestine, and it is developmentallyl regulated. DIDS, a general anion inhibitor, also inhibits (Balamurugan et al., 2007). FOLT-1 function affects both the soma and the germline. folt-1(ok1460) hermaphrodites suffer severely diminished lifespan and germline defects that result in sterility. Germline defects associated with folate deficiency appear widespread in animals, being found in humans, mice, fruit flies, and nematodes (Austin et al. 2010).
Example: FolT-1 of Caenorhabditis elegans (Q17766) [Metazoa]
Substrates: folic acid
Protein: folt-1 (Q17766) - Folate transporter 1 - Caenorhabditis elegans - 9 TMS - Membrane / Multi-pass membrane protein
PMIDs: 17475669, 9851916
Pfam: PF01770

2.A.48.1.4  Thiamine (and biotin) transporter-2, ThTr-2, of 496 aas and 12 TMSs. Downregulated in Chronic Kidney Disease (CKD) in heart, liver, and brain, causing malabsorption (Bukhari et al., 2011). It is activated by microtubules but not microfilaments (Subramanian et al. 2013), and is also activated by direct interaction with the 4 TMS protein, TM4 of the L6 family, member 4, TM4SF4 (P48230) (Subramanian et al. 2014). Mutations result in thiamine metabolism dysfunction syndrome 2, also known as biotin-thiamine-responsive basal ganglia disease (BTBGD). This neurometabolic disease typically presents in early childhood with progressive neurodegeneration, including confusion, seizures, and dysphagia, advancing to coma and death (Whitford et al. 2017). The structure-based discovery of thiamine uptake inhibitors has been described (Gabriel et al. 2025).
Example: SLC19A3, Thiamine transporter-2 of Homo sapiens [Animals]
Substrates: thiamine(1+)
Protein: SLC19A3 (Q9BZV2) - Thiamine transporter 2 - Homo sapiens (Human) - 12 TMS - Membrane / Multi-pass membrane protein
PMIDs: 11136550, 15815621, 15489334, 11731220, 14770311, 19159218, 15871139
Pfam: PF01770

2.A.48.1.5  Slime mold RFC homologue
Example: RFC homologue of Dictyostelium discoideum (Q559K0) [slime mold]
Substrates: folic acid
Protein: DDB_G0272544 (Q559K0) - Folate-like transporter DDB_G0272544 - Dictyostelium discoideum (Social amoeba) - 10 TMS - Membrane / Multi-pass membrane protein
PMIDs: 12097910, 15875012
Pfam: PF01770

2.A.48.1.6  Giardia RFC homologue
Example: RFC homologue of Giardia lamblia (A8BIM9) [Lower eukaryotic protist]
Substrates: folic acid
Protein: A8BIM9 - RFC homologue - Giardia lamblia ATCC 50803 - 12 TMS - Cell membrane / Multi-pass membrane protein
PMIDs: 17901334
Pfam: PF01770

2.A.48.1.7  Folate transporter, Folt-2 of 424 aas and 12 TMSs in an apparent 5 + 5 or 6 + 6 TMS arrangement, probably the latter.
Example: Folt2 of Caenorhabditis elegans
Protein: folt-2 (O45166) - Folate-like transporter 2 - Caenorhabditis elegans - 11 TMS - Membrane / Multi-pass membrane protein